Pathway figure: Inter-Kingdom Signaling of Stress Hormones: Sensing, Transport and Modulation of Bacterial Physiology
Paper: Inter-Kingdom Signaling of Stress Hormones: Sensing, Transport and Modulation of Bacterial Physiology. Amine Mohamed Boukerb, et al. Front Microbiol. 2021;12:690942. PMC8526972, F1
Possible Homo sapiens genes, matched automatically to the figure's text: TH, DBH, PNMT
Possible Mus musculus genes, matched automatically to the figure's text: H20, Th, Dbh, H2, oh, Pnmt

Caption: Pathway of epinephrine and norepinephrine biosynthesis. Synthesis of catecholamines starts with conversion of L-tyrosine to L-dopa by tyrosine hydroxylase (TH). Then, L-dopa is processed to dopamine by L-aromatic amino acid decarboxylase (AADC), from where norepinephrine is formed by dopamine-β-hydroxylase (DβH). Finally, epinephrine is synthesized by addition of a methyl group to norepinephrine by phenylethanolamine-N-methyltransferase (PNMT). In mammals, catecholamines are synthesized from L-Dopa, obtained from dietary sources (the amino acids tyrosine and phenylalanine).
